EC 4.1.2.11, hydroxymandelonitrile lyase (SABIO-RK enzyme)
Other names: (S)-4-hydroxymandelonitrile 4-hydroxybenzaldehyde-lyase (cyanide-forming); hydroxynitrile lyase; oxynitrilase; Sorghum hydroxynitrile lyase; (S)-4-hydroxymandelonitrile hydroxybenzaldehyde-lyase
Class: Lyases > Carbon-carbon lyases > Aldehyde-lyases

Reactions measured:
- Cyanohydrin <-> Aldehyde + Cyanide
- 4-Hydroxymandelonitrile <-> 4-Hydroxybenzaldehyde + Cyanide
- Cyanohydrin <-> Cyanide + Ketone
- Mandelonitrile <-> Benzaldehyde + Cyanide